Pathway figure: Molecular mechanisms and driving factors of ferroptosis
Paper: Ferroptosis as a therapeutic target in cancer: mechanisms, immune interactions, and emerging strategies. Bufu Tang, et al. Mol Cancer. 2026;25(NA). PMC13195957, F2
Text mining of the figure suggests these Homo sapiens genes: LPCAT3, ALOX12, BAX, DHODH, TF, POR

Caption: Molecular mechanisms and driving factors of ferroptosis. This figure illustrates the pathway of ferroptosis initiated by the incorporation of polyunsaturated fatty acids (PUFAs) into membrane phospholipids (PUFA-PLs), which are highly susceptible to reactive oxygen species (ROS)-induced lipid peroxidation. Long-chain fatty acyl-CoA synthetase 4 (ACSL4) catalyzes the activation of PUFAs into acyl-CoA intermediates, which are then incorporated into phospholipids by lysophosphatidylcholine acyltransferase 3 (LPCAT3), forming PUFA-containing phospholipids such as PE-AA and PE-AdA. Iron enters cells via transferrin receptor (TfR)-mediated endocytosis of transferrin-bound Fe³⁺, which is reduced to Fe²⁺ and released into the labile iron pool (LIP). Excess Fe²⁺ is stored in ferritin to prevent toxicity. Free Fe²⁺ catalyzes lipid peroxidation through Fenton reactions with H₂O₂, driving ferroptosis. Iron also serves as a cofactor for lipid peroxidation enzymes such as ALOX and POR. Mitochondria, as the major source of ROS via complexes I and III of the electron transport chain, play a central role in ferroptosis regulation. AMP-activated protein kinase (AMPK) suppresses ferroptosis by inactivating ACC and inhibiting fatty acid synthesis. Voltage-dependent anion channels (VDAC) and BCL2 family proteins (e.g., BCL2, BAK/BAX) modulate mitochondrial membrane permeability, affecting ferroptotic sensitivity. Glutamine metabolism provides α-ketoglutarate (α-KG) to fuel the TCA cycle and support ROS production. Dihydroorotate dehydrogenase (DHODH), located on the outer surface of the mitochondrial inner membrane, protects against ferroptosis by reducing ubiquinone to CoQH₂
